# References for The Protochlamydial Outer Membrane Porin (PomS/T) Family (TC 1.B.72)

Aistleitner, K., C. Heinz, A. Hörmann, E. Heinz, J. Montanaro, F. Schulz, E. Maier, P. Pichler, R. Benz, and M. Horn. (2013). Identification and characterization of a novel porin family highlights a major difference in the outer membrane of chlamydial symbionts and pathogens. PLoS One 8: e55010.